Organism: Escherichia coli K-12 MG1655
General function: anaerobic respiration

Gene Ontology
Function: 4 iron, 4 sulfur cluster binding; anaerobic respiration; electron carrier activity; membrane; metal ion binding; oxidoreductase activity

Protein: Putative electron transport protein YsaA (ysaA, b3573, UniProt P56256)